A model for selection among the homologous recombination pathways of DSB repair
Rad51 Protein Controls Rad52-mediated DNA Annealing. Yun Wu, et al. J Biol Chem. 2008 May 23;283(21):14883-14892. PMC2386943, F7

A model for selection among the homologous recombination pathways of DSB repair. The RAD51-dependent and -independent recombination pathways are represented by two biochemical reactions: Rad51-mediated DNA strand exchange and Rad52-mediated DNA annealing. Both pathways share the common step of DSB resection and RPA binding to the 3′-ssDNA tails (step 1). The species-specific interaction between RPA and Rad52 protein recruits Rad52 and Rad59 to the RPA-ssDNA complex (step 2). In the RAD51-independent pathway (step 3, right arrow), Rad52 promotes annealing of RPA-ssDNA with a complementary sequence from the other end of the processed DSB. Rad59 plays an important role at this step by enhancing DNA annealing activity of Rad52 and counteracting the inhibitory effect of Rad51 protein. In the RAD51-dependent pathway (step 3, left arrow), with the help by Rad52 (and Rad55-Rad57), Rad51 displaces RPA and Rad52 from ssDNA to form the presynaptic complex; formation of the Rad51 nucleoprotein filament strongly inhibits Rad52-mediated DNA annealing. DNA strand invasion and exchange with homologous DNA duplex follow (step 4). Next, Rad51 protein is stripped off DNA by Rad54 protein, and DNA replication initiates from the invading strand (step 5). After the newly synthesized DNA is unwound from the displacement-loop (D-loop) intermediate (step 6, left), it anneals to the second processed end of the DSB in a Rad52-dependent manner, aided by Rad59 (step 7, left). Further DNA synthesis, branch migration, cleavage, and ligation complete repair of the DSB (step 8, left). Alternatively, the second end of the DSB can be directly annealed to the D-loop by Rad52-Rad59 proteins (step 6, right). After DNA replication, branch migration, and DNA ligation, the double Holliday junction (dHJ) structure is formed (step 7, right). Resolution of the double Holliday junction structure completes repair of the DSB (step 8, right).

Candidate Homo sapiens genes, from OCR of the figure and alias matching: RPA1, RPA2, RAD51, RPA3, ATRX, RAD52
